# IAA18 regulon

Organism: Arabidopsis thaliana
Source: AGRIS AtRegNet

Activated targets (1):
- CESA4 (AT5G44030), cellulose synthase A4: direct, Kim et al.

Regulator gene: AT1G51950, indole-3-acetic acid inducible 18
